Organism: Arabidopsis thaliana
Source: AGRIS AtRegNet

Repressed targets (2):
- SESA3 (AT4G27160), seed storage albumin 3: direct, Kroj et al. 2003, PMID 14597573
- GA3OX2 (AT1G80340), gibberellin 3-oxidase 2: direct, Curaba et al. 2004

Regulon: FUS3 regulon
Regulator gene: AT3G26790, AP2/B3-like transcriptional factor family protein
